# Ras homolog gene family, member J
KEGG ortholog K07864
Symbol: RHOJ, TCL

Pathways
* Salmonella infection (map05132)

Functional classification
* KEGG Orthology (KO) > Brite Hierarchies > Protein families: genetic information processing > Membrane trafficking
* KEGG Orthology (KO) > Brite Hierarchies > Protein families: signaling and cellular processes > GTP-binding proteins
* Membrane trafficking > Exocytosis > Small GTPases and associated proteins > Rho GTPases
* GTP-binding proteins > Small (monomeric) G-proteins > Rho Family > Rac/Cdc42 [OT]

Genes in model organisms
* Homo sapiens (human): RHOJ
* Mus musculus (house mouse): Rhoj
* Rattus norvegicus (rat): Rhoj
* Danio rerio (zebrafish): rhoj

References
* Vignal E et al. Characterization of TCL, a new GTPase of the rho family related to TC10 andCcdc42. J Biol Chem 275:36457-64 (2000) doi:10.1074/jbc.M003487200
* de Toledo M et al. The GTP/GDP cycling of rho GTPase TCL is an essential regulator of the early endocytic pathway. Mol Biol Cell 14:4846-56 (2003) doi:10.1091/mbc.E03-04-0254
